Organism: Escherichia coli O7:K1 (strain IAI39 / ExPEC)

Sub-pathway: D-glucose from alpha,alpha-trehalose
Step 1 of 1: Cytoplasmic trehalase, gene treF (ECIAI39_4022), UniProt B7NNF3, EC 3.2.1.28
  alpha,alpha-trehalose + H2O = alpha-D-glucose + beta-D-glucose [RHEA:32675]
  Location: Cytoplasm
  Evidence for the pathway: by sequence model

Pathway: trehalose degradation (glycan degradation) in Escherichia coli O7:K1 (strain IAI39 / ExPEC).
